Pathway figure: MSP/Eph Receptor during Oocyte Meiotic Maturation
Paper: Regulated Trafficking of the MSP/Eph Receptor during Oocyte Meiotic Maturation in C. elegans. Hua Cheng, et al. Curr Biol. 2008 May 20;18(10):705-714. PMC2613949, F1
Automatic matches of the figure's words to Caenorhabditis elegans gene names (unchecked): acy-4, kin-2, ceh-18, inx-22, inx-14, efn-2, vav-1, dab-1, vab-1

Caption: Modified from Ref. and our unpublished results. The germline and soma meiotic maturation control network is depicted in two states, according to whether the MSP signal is absent (left) or present (right). DAB-1 and VAV-1 function in the VAB-1 MSP/Eph receptor pathway in the germ line. Gαo/i negatively regulates meiotic maturation and oocyte MAPK activation and antagonizes a Gαspathway that promotes maturation. The Gαspathway is drawn showing the involvement of the regulatory subunit (KIN-2) of cyclic-AMP-dependent protein kinase A (PKA) and adenylate cyclase-4 (ACY-4). Unidentified sheath cell G-protein-coupled receptors (GPCRs) are proposed to receive the MSP signal in parallel to VAB-1 on the oocyte, such that GPCR's coupled to Gαo/i are antagonized by MSP, whereas Gαs-coupled receptors are stimulated by MSP. The Gαspathway is proposed to antagonize inhibitory sheath/oocyte gap junctions [, ]. The CEH-18 POU-homeoprotein localizes to sheath cell nuclei where it functions in the control of sheath cell differentiation and function, in part, by directly or indirectly affecting the assembly of sheath/oocyte gap junctions.
